Target: FRZB
Organism: Homo sapiens
Identifier: Q92765
Protein name: Secreted frizzled-related protein 3

Regulation collected from pathway and interaction resources:
- Signalling regulators without a cited paper, each inhibits FRZB: FST [KEGG]
- GLI1 (Transcription activator GLI1) induces transcription of FRZB [ExTRI, GEREDB, NTNU.Curated; PMID 16328026, 17035233]
- AR (Androgen receptor) regulates transcription of FRZB [HTRIdb; PMID 20610535]
- BCL11A (BCL11 transcription factor A) induces transcription of FRZB [Pavlidis2021; PMID 22491945]
- CREB1 (Cyclic AMP-responsive element-binding protein 1) induces transcription of FRZB [ExTRI, NTNU.Curated; PMID 12813463]
- MEF2C (Myocyte-specific enhancer factor 2C) induces transcription of FRZB [Pavlidis2021; PMID 22161640]
- TBX2 (T-box transcription factor TBX2) represses transcription of FRZB [GOA; PMID 27720610]

Intercellular roles and location: ecm, intracellular, ligand, ligand regulator, secreted
NetPath pathways: Wnt
SignaLink pathways: WNT